Organism: Saccharomyces cerevisiae S288C
Source: CYC2008 curated catalogue

Subunits:
CYC8
SKO1
TUP1

Method: Affinity Capture-Western
References: PMID 12086627

Complex: Sko1p/Cyc8p/Tup1 repressor complex